Caption: Refined model of the ERK signaling network. A, our previous model focused on quantifying cross-talk from PI3K-dependent signaling impinging upon the canonical Ras/ERK pathway and included two ERK-dependent negative feedback loops: desensitization of Ras-GEF recruitment and up-regulation of MKP/DUSP activity. The model also quantitatively accounted for endocytosis of activated PDGF receptor dimers as an ERK-independent attenuation mechanism. B, present study additionally accounts for ERK-dependent feedback impinging on Ras- and PI3K-dependent MEK kinase activities and includes depletion of PDGF from the extracellular medium. The experimental readouts used to constrain each model are indicated in italics (A and B).
Paper: Systematic Quantification of Negative Feedback Mechanisms in the Extracellular Signal-regulated Kinase (ERK) Signaling Network. Murat Cirit, et al. J Biol Chem. 2010 Nov 19;285(47):36736-36744. PMC2978602, F1
Pathway figure: Refined model of the ERK signaling network
